Automatic matches of the figure's words to Homo sapiens gene names (unchecked): TNF, IL9R, JAK1, JAK3, SOCS3, SOCS2, BCL3, CD80, CD86, CD28, LAT, GRB2, LCK, JAK2, FYN, CTLA4, IL2

Caption: Ingenuity pathway analysis of uniquely hypomethylated promoters. The most enriched pathways are a IL9 signaling pathway and b CTLA4 signaling in cytotoxic T lymphocytes. Common hypomethylated genes are overlapped with these pathways. Gray-shaded genes are common hypomethylated, and pink-enclosed genes are with unique hypomethylated promoters
Paper: Genome-wide DNA methylation profile identified a unique set of differentially methylated immune genes in oral squamous cell carcinoma patients in India. Baidehi Basu, et al. Clin Epigenetics. 2017;9:13. PMC5292006, F4
Pathway figure: Ingenuity pathway analysis of uniquely hypomethylated promoters
